Reaction: 1-Tridecanoylglycerophosphoethanolamine (C13:0 Pe) [side 1] = 1-Tridecanoylglycerophosphoethanolamine (C13:0 Pe) [side 2]
Mass and charge balanced. Transport between compartments.
Compounds:
- 1-Tridecanoylglycerophosphoethanolamine (C13:0 Pe) (MNXM744821; biggM:pe13_hs), C18H38NO7P, charge 0, SMILES CCCCCCCCCCCCC(=O)OCC(O)COP(=O)(O)OCCN

The same reaction in each source database:
- BiGG: 1-Tridecanoylglycerophosphoethanolamine (C13:0 Pe) [model boundary] = 1-Tridecanoylglycerophosphoethanolamine (C13:0 Pe) [extracellular]
- BiGG: 1-Tridecanoylglycerophosphoethanolamine (C13:0 Pe) [cytosol] = 1-Tridecanoylglycerophosphoethanolamine (C13:0 Pe) [extracellular]
- VMH: 1-Tridecanoylglycerophosphoethanolamine (C13:0 Pe) [extracellular] => 1-Tridecanoylglycerophosphoethanolamine (C13:0 Pe) [cytosol]

Names: Exchange of 1-Tridecanoylglycerophosphoethanolamine (C13:0 Pe); Transport of 1-Tridecanoylglycerophosphoethanolamine (C13:0 Pe), Vescicular

Source identifiers: BiGG EX_pe13_hs_e, BiGG Pe13_HSt1e, VMH Pe13_HSt1e
MetaNetX MNXR156994
